# 2,3-bisphosphoglycerate-dependent phosphoglycerate mutase (gene GPMA, UniProt Q1JG44, HMDBP13268); also called BPG-dependent PGAM, PGAM, Phosphoglyceromutase, dPGM

Organism: Streptococcus pyogenes MGAS10270
EC: 5.4.2.11
Specific function: Catalyzes the interconversion of 2-phosphoglycerate and 3-phosphoglycerate.
Domains: PGAM (PF00300)

## Pathways
Biosynthesis of amino acids (map01230); Biosynthesis of secondary metabolites (map01110); Carbon metabolism (map01200); Glycine, serine and threonine metabolism (map00260); glycolysis; Glycolysis / Gluconeogenesis (map00010); Methane metabolism (map00680); Microbial metabolism in diverse environments (map01120)

## Gene Ontology
Biological process: gluconeogenesis; glycolysis
Molecular function: 2,3-bisphosphoglycerate-dependent phosphoglycerate mutase activity

## References
PMID 16636287